Curated chemical-gene interactions, Comparative Toxicogenomics Database
Organism: Equus caballus

The compound results in decreased activity of protein:
- BCHE (PMID 8961166)

Compound: Methadone (MeSH D008691)
